triethylamine
Rattus norvegicus, Comparative Toxicogenomics Database, MeSH C016162

Effects on cell and tissue processes:
- [[isovaleric acid co-treated with Pyrazines co-treated with triethylamine] results in decreased voltage-gated monoatomic ion channel activity] which results in increased negative regulation of monoatomic ion transmembrane transport, in Olfactory Receptor Neurons, Cells, Cultured (PMID 10600760)
- [isovaleric acid co-treated with Pyrazines co-treated with triethylamine] results in decreased voltage-gated monoatomic ion channel activity, in Olfactory Receptor Neurons, Cells, Cultured (PMID 10600760)
